Barbiturates
Rattus norvegicus, Comparative Toxicogenomics Database, MeSH D001463

Barbiturates results in increased activity of protein:
- Cyp2b1, Ephx1 (PMID 1372805)

Effects on cell and tissue processes:
- Barbiturates results in increased sleep (PMID 30580793)
- geraniol promotes the reaction [Barbiturates results in increased sleep] (PMID 30580793)
